RASA3
Organism: Homo sapiens
Protein name: Ras GTPase-activating protein 3

Ligands in cell-cell communication lists:
1. TNF (Tumor necrosis factor): listed by NicheNet v1; predicted